Mns1 (MGI:MGI:107933)
Organism: Mus musculus
Type: Gene Ontology causal activity model

Annotated activities:
- Mns1 has identical protein binding [GO_REF:0000008]
- Mns1 acts causally upstream of or within cilium organization (occurs in sperm) [PMID 22396656]
- Mns1 acts causally upstream of or within left/right axis specification [PMID 22396656]
Other statements:
- Mns1 (located in axoneme (part of trachea epithelium; part of tracheal epithelial cell)) [PMID 22396656]
- Mns1 (located in intermediate filament) [PMID 8032679]
- Mns1 (located in nuclear envelope) [PMID 8032679]
- Mns1 (located in sperm flagellum) [PMID 22396656]